MNXR163275: reaction in the MetaNetX namespace

Reaction: 4-ureido-5-imidazole carboxylate = xanthine + H2O
Not balanced or not checked.
Compounds:
- 4-ureido-5-imidazole carboxylate (MNXM1094339; biggM:u45imzc)
- xanthine (MNXM174; chebi:17712), C5H4N4O2, charge 0, SMILES O=C1NC(=O)C2=C(NC=N2)N1
- H2O (WATER; mnx:WATER), H2O, charge 0, SMILES [H]O[H]

The same reaction in each source database:
- BiGG XAH: 4-ureido-5-imidazole carboxylate = H2O H2O + Xanthine
